Pathway figure: Lipid metabolism in tumor cells
Paper: Lipid metabolism and lipophagy in cancer. Meenu Maan, et al. Biochem Biophys Res Commun. 2018 Oct 7;504(3):582-589. PMC6086774, F1
Automatic matches of the figure's words to Homo sapiens gene names (unchecked): CD36, ACSL1, ACY1, FASN, ACLY, CAT, TG

Caption: A simplified schematic representation of lipid metabolism in tumor cells. Tumor cells show altered lipid metabolic networks involving catabolism (fatty acid oxidation (FAO)), biosynthesis pathways (de novo lipogenesis) and storage as lipid droplets (LDs). Cancer cells show increased fatty acid (FA) uptake by fatty acid translocase (FAT), CD36, which then undergo β-oxidation in the mitochondrial matrix. Acetyl CoA, the end product of FAO pathway, can then either enter TCA cycle or may be transported to the cytosol in the form of citrate for fatty acid synthesis. Excess acyl CoA can undergo esterification with cholesterol or diacylglycerol (DAG) to form cholesterol ester (CE) or triacylglycerol (TG) and is stored in the form of lipid droplets.
